Relations of Homo sapiens LYSMD4 in Comparative Toxicogenomics Database, through Pathway Commons
This database curates links between chemicals and genes. Its gene-to-gene pairs are inferred by rule, often only because both genes are linked to the same chemical, so the cited papers may not show a direct effect.

LYSMD4 has its expression controlled by ESR2 [PMID 19059307].
LYSMD4 is affected by aflatoxin B1 [PMID 20106945]; benzo[a]pyrene [PMID 27901495, 32234424]; bisphenol A [PMID 31601247]; cisplatin [PMID 27392435]; cyclosporin A [PMID 20106945]; leflunomide [PMID 28988120]; paracetamol [PMID 29067470]; raloxifene hydrochloride [PMID 19059307]; sodium arsenite [PMID 34032870]; sunitinib [PMID 31533062]; tamoxifen [PMID 19059307]; trichostatin A [PMID 28542535]; valproic acid [PMID 23179753, 29154799].